# Fn1
Organism: Mus musculus
Protein name: Fibronectin

Ligands in cell-cell communication lists:
- Tlr4 (Toll-like receptor 4): listed by Ding 2016
- Tnc (Tenascin): listed by ConnectomeDB2025; inferred from the human pair; PMID 11731446